Compound: 5-Hydroxymethyldeoxycytidylate
KEGG compound C03997
Also called: 5-Hydroxymethyldeoxycytidylic acid; 2'-Deoxy-5-hydroxymethylcytidine 5'-phosphate

[Properties]
  Formula: C10H16N3O8P
  Exact mass: 337.0675
  Mol weight: 337.22

[Reactions]
  2'-Deoxy-5-hydroxymethylcytidine-5'-diphosphate + ADP <=> 5-Hydroxymethyldeoxycytidylate + ATP (R00140, EC 2.7.4.12)
  5,10-Methylenetetrahydrofolate + H2O + dCMP <=> Tetrahydrofolate + 5-Hydroxymethyldeoxycytidylate (R01669, EC 2.1.2.8)

[Pathways]
  Pyrimidine metabolism (map00240)

[Cross-references]
  CAS: 13009-95-5
  PubChem: 6710
  ChEBI: 16952
  PDB-CCD: 5HC[PDBj]
  J-GLOBAL: J2.745.326K
